L-leucine biosynthesis in Opitutus terrae (strain DSM 11246 / JCM 15787 / PB90-1)

Class: Amino-acid biosynthesis

Sub-pathway: L-leucine from 3-methyl-2-oxobutanoate
Step 2 of 4: 3-isopropylmalate dehydratase large subunit, gene leuC (Oter_2680), UniProt B1ZUZ1, EC 4.2.1.33
  (2R,3S)-3-isopropylmalate = (2S)-2-isopropylmalate [RHEA:32287]
  Cofactors: [4Fe-4S] cluster
  Evidence for the pathway: by sequence model
